In silico Prediction on the PI3K/AKT/mTOR Pathway of the Antiproliferative Effect of O. joconostle in Breast Cancer Models
In silico Prediction on the PI3K/AKT/mTOR Pathway of the Antiproliferative Effect of O. joconostle in Breast Cancer Models. Alejandra Ortiz-González, et al. Cancer Inform. 2022;21:11769351221087028. PMC8958723, F3

Model of the PI3k/Akt/mTOR signaling pathway. It shows the result of the modeling phase with the interactions and inhibitions of the components activated from cytosines, leading to proliferation and inhibition of apoptosis in a breast cancer cell.

Text mining of the figure suggests these Homo sapiens genes: TSC2, RHEB, MTOR, GRB2, RICTOR, GAB2, PTEN, IRS1, CBL, XIAP, BAX, BAD
